TFG (Homo sapiens): relations recorded in Comparative Toxicogenomics Database
Pathway Commons computed the links between genes from records about chemicals. Many just mean that two genes share a chemical or a treatment in the cited papers.

TFG has its expression controlled by FGF2 [PMID 37664457].
TFG has its state changed by OGA.
TFG is affected by 2,2',4,4'-Tetrabromodiphenyl ether [PMID 31675489]; 2,4,6-tribromophenol [PMID 31675489]; 2,4-dibromophenyl 2,4,6-tribromophenyl ether [PMID 31675489]; 4,4'-sulfonyldiphenol [PMID 31601247]; Bisphenol B [PMID 34186270]; FR900359 [PMID 37730182]; acetylsalicylic acid [PMID 15928584]; amiodarone [PMID 19774075]; aristolochic acid A [PMID 33212167]; arsenite(3-) [PMID 22959463]; benzo[a]pyrene diol epoxide I [PMID 20018196]; bisphenol A [PMID 31675489, 37567409]; caffeine [PMID 35688186]; cobalt dichloride [PMID 19320972]; cyclosporin A [PMID 20106945, 25562108]; decabromodiphenyl ether [PMID 31675489]; dicrotophos [PMID 28302478]; enzyme inhibitor [PMID 23301498]; fulvestrant [PMID 31601247]; ivermectin [PMID 32959892]; paracetamol [PMID 21420995, 33387578]; silicon dioxide [PMID 34973136]; sodium arsenite [PMID 28589171]; valproic acid [PMID 17292431, 25979313, 29154799].